MNXR179613: RXNQT-4146

Reaction: beta-D-fructose 1,6-bisphosphate (MNXM1364229) = biphenyl-2-ol (MNXM2216)
Not balanced or not checked.
Compounds:
- beta-D-fructose 1,6-bisphosphate (MNXM1364229; chebi:32966), C6H10O12P2, charge -4, SMILES O=P([O-])([O-])OC[C@H]1O[C@](O)(COP(=O)([O-])[O-])[C@@H](O)[C@@H]1O
- biphenyl-2-ol (MNXM2216; chebi:17043), C12H10O, charge 0, SMILES OC1=C(C2=CC=CC=C2)C=CC=C1

The same reaction in each source database:
- ModelSEED rxn31055 (RXNQT-4146; reac_1265): beta-D-Fructose 1,6-bisphosphate = 2-Biphenylol
